Pathway figure: Three main UPR pathways induced by ER stress
Paper: Molecular Aspects in the Development of Type 2 Diabetes and Possible Preventive and Complementary Therapies. Laura Simon-Szabó, et al. Int J Mol Sci. 2024 Aug;25(16). PMC11354764, F3
Possible Homo sapiens genes, matched automatically to the figure's text: IRS1, EIF2A, ATF4, ATF6

Caption: The three main UPR pathways induced by ER stress. Molecules and pathways involved in UPR, and their relation to IR signaling. Arrow (blue, orange and green): activation, Blue color arrow: PERK pathway, Orange color pathway: IRE-1 pathway, Green color arrow: ATF6 pathway
